tizoxanide
Mus musculus, Comparative Toxicogenomics Database, MeSH C104067

Tizoxanide results in increased expression of mRNA:
- Arg1, Chil3 (PMID 38663798)

Tizoxanide results in increased expression of protein:
- Arg1 (PMID 38663798)

Interactions in context:
- tizoxanide inhibits the reaction [Lipopolysaccharides results in decreased expression of ARG1 mRNA] (PMID 38663798)
- tizoxanide inhibits the reaction [Lipopolysaccharides results in increased expression of CCL2 mRNA] (PMID 38663798)
- tizoxanide inhibits the reaction [Lipopolysaccharides results in decreased expression of CHIL3 mRNA] (PMID 38663798)
- tizoxanide affects the reaction [Lipopolysaccharides results in increased expression of IL6 mRNA] (PMID 38663798)
- tizoxanide inhibits the reaction [Lipopolysaccharides results in increased phosphorylation of JAK2 protein] (PMID 38663798)
- tizoxanide inhibits the reaction [Lipopolysaccharides results in increased expression of NOS2 mRNA] (PMID 38663798)
- tizoxanide inhibits the reaction [Lipopolysaccharides results in increased phosphorylation of STAT3 protein] (PMID 38663798)
